TCEAL6: innate immunity interactions
Curated in InnateDB. Organism: Homo sapiens.

- Ubiquitination reaction involving TCEAL6 and UBB (ubiquitination reaction). ubiquitinase assay, T cell, T-lymphocyte cell line, PMID 24816145